Organism: Mus musculus
Source: PhosphoSitePlus regulatory sites

Modified sites with a known effect (3):
- K40 sumoylation: SSCSSFIkTEPSSPA | process: transcription, inhibited | PMID 18063693
- S179 phosphorylation: ITKRRRKsCQACRFM | domain zf-C4 | function: intracellular localization | process: transcription, inhibited | note: inhibits hepatic gluconeogenesis | PMID 25205222
- K360 sumoylation: VKKYKSMkLEKEEFV | domain Hormone_recep | process: transcription, inhibited | PMID 18063693

Protein: Esrrg (estrogen-related receptor gamma)
Protein type: DNA-binding; Nuclear receptor; Transcription factor
UniProt: P62509
